Curated chemical-gene interactions, Comparative Toxicogenomics Database
Organism: Oryctolagus cuniculus

Interactions in context:
- the compound inhibits the reaction [ABCC1 protein results in increased export of Fluorescein] (PMID 17404811)
- the compound inhibits the reaction [ABCC1 protein results in increased export of Leukotriene C4] (PMID 17404811)

Compound: Sodium Azide (MeSH D019810)
